Ligand: Lpar2
Organism: Mus musculus
Protein name: Lysophosphatidic acid receptor 2

Receptors in cell-cell communication lists:
Adgre5 (Adhesion G protein-coupled receptor E5): listed by CellChatDB v2; ADGRE signalling; cell-cell contact; PMID 31462748